Subunit: HAS1
Organism: Homo sapiens

Complexes listed under this subunit:
HAS1-HAS2 complex: HAS2, HAS1 [CORUM, ComplexPortal; PMID 14755292, 26474840, 25795779]
HAS1 hyaluronan biosynthesis complex: HAS1 x2 [ComplexPortal; PMID 14755292, 26474840, 25795779]